POP1: pathway-derived functional interactions
Reactome functional interaction network. Organism: Homo sapiens.

POP1 is functionally linked, without direction, to [same complex] POP4, POP5, POP7, RPP14, RPP21, RPP25, RPP30, RPP38, RPP40.